Olfr397 (MGI:MGI:3030231)
Organism: Mus musculus
Type: Gene Ontology causal activity model

Annotated activities:
- Or1e1f acts causally upstream of or within sensory perception of smell [sequence alignment: PMID 14611657]
- Or1e1f acts causally upstream of or within G protein-coupled receptor signaling pathway [sequence alignment: PMID 14611657]
- Or1e1f has olfactory receptor activity [sequence alignment: PMID 14611657]
Other statements:
- Or1e1f (located in membrane) [sequence alignment: PMID 14611657]